N-acetylneuraminate degradation in Streptococcus pneumoniae serotype 4 (strain ATCC BAA-334 / TIGR4)

Class: Amino-sugar metabolism

Sub-pathway: D-fructose 6-phosphate from N-acetylneuraminate
Step 3 of 5: N-acetylmannosamine-6-phosphate 2-epimerase 1, gene nanE1 (SP_1330), UniProt Q97Q95, EC 5.1.3.9
  an N-acyl-D-mannosamine 6-phosphate => an N-acyl-D-glucosamine 6-phosphate [RHEA:23932]
  aldehydo-N-acetyl-D-mannosamine 6-phosphate => N-acetyl-D-glucosamine 6-phosphate [RHEA:25257]
  Evidence for the pathway: by sequence model
Step 3 of 5: N-acetylmannosamine-6-phosphate 2-epimerase 2, gene nanE2 (SP_1685), UniProt P65520, EC 5.1.3.9
  an N-acyl-D-mannosamine 6-phosphate => an N-acyl-D-glucosamine 6-phosphate [RHEA:23932]
  aldehydo-N-acetyl-D-mannosamine 6-phosphate => N-acetyl-D-glucosamine 6-phosphate [RHEA:25257]
  Function: Epimerase involved in the degradation of sialic acid. Converts N-acetylmannosamine-6-phosphate (ManNAc-6-P) to N-acetylglucosamine-6-phosphate (GlcNAc-6-P).
  Evidence for the pathway: by sequence model
Step 5 of 5: Glucosamine-6-phosphate deaminase, gene nagB (SP_1415), UniProt Q97Q16, EC 3.5.99.6
  alpha-D-glucosamine 6-phosphate + H2O = beta-D-fructose 6-phosphate + NH4(+) [RHEA:12172]
  Function: Catalyzes the reversible isomerization-deamination of glucosamine 6-phosphate (GlcN6P) to form fructose 6-phosphate (Fru6P) and ammonium ion.
  Evidence for the pathway: by sequence model
